WDR1 (Homo sapiens): relations recorded in Comparative Toxicogenomics Database
Pathway Commons computed the links between genes from records about chemicals. Many just mean that two genes share a chemical or a treatment in the cited papers.

WDR1 has its expression controlled by NOG [PMID 27188386]; PPARA [PMID 19710929].
WDR1 is affected by 2-methylcholine [PMID 21179406]; 2-palmitoylglycerol [PMID 37199045]; 4,4'-sulfonyldiphenol [PMID 34186270]; Bisphenol B [PMID 34186270]; CGP 52608 [PMID 28238834]; Copper [PMID 31162603]; Delta(9)-tetrahydrocannabinol [PMID 29691375]; Selenium [PMID 19244175]; Vitamin E [PMID 19244175]; acrolein [PMID 32699268]; aflatoxin B1 [PMID 27153756, 33354967]; all-trans-retinoic acid [PMID 33167477]; alpha-pinene [PMID 32699268]; aminoglutethimide [PMID 26102013]; benzo[a]pyrene [PMID 30157460]; benzo[a]pyrene diol epoxide I [PMID 19150397, 20018196]; bisphenol A [PMID 25181051, 30903817, 31601247, 32145629, 34186270, 35999755 and 1 more]; butan-1-ol [PMID 29432896]; chelator [PMID 31162603]; chloropicrin [PMID 26352163]; cobalt dichloride [PMID 19320972]; cyclosporin A [PMID 25562108]; dorsomorphin [PMID 27188386]; formaldehyde [PMID 20655997, 23649840]; ivermectin [PMID 32959892].
WDR1 is affected by lithocholic acid [PMID 21224350]; methylmercury chloride [PMID 23179753]; nickel atom [PMID 24768652, 25583101]; ozone [PMID 32699268]; phenylmercury acetate [PMID 26272509, 27188386]; pirinixic acid [PMID 19710929]; quinoline [PMID 18645022]; raloxifene hydrochloride [PMID 14699072]; ribonucleotide; rigosertib [PMID 22351695]; tamoxifen [PMID 14699072, 17555576]; temozolomide [PMID 31758290]; tert-butyl hydroperoxide [PMID 15336504]; toluene [PMID 28245982]; valproic acid [PMID 23179753, 25979313]; volatile organic compound [PMID 32699268]; zoledronic acid [PMID 20977926].
WDR1 is in a complex with RORA.